Tridimensional cell culture of dermal fibroblasts promotes exosome-mediated secretion of extracellular matrix proteins
Tridimensional cell culture of dermal fibroblasts promotes exosome-mediated secretion of extracellular matrix proteins. Vincent Clément, et al. Sci Rep. 2022;12:19786. PMC9672399, F5

Interactome analysis of exosomal proteins isolated from exosomes secreted within 3D fibroblast culture media. Ingenuity Pathway Analysis generated interactome of significantly modulated exosomal proteins detected from 3D fibroblast cultures. Protein expression profiles predict the activation of functions associated with extracellular matrix, such as quantity, formation, attachment, accumulation and remodelling. The cytokine IL-6, which seems to be central to the signalling pathways, has been highlighted.

Possible Homo sapiens genes, matched automatically to the figure's text: SFRP2, COPB1, ACTC1, FASN, F10, TUBB, LAMA2, RARRES2, SFRP1, ACLY, CRYAB, TPM3, CFD, WNT5A, SERPINF1, HAPLN1, LTBP4, APOB, C4A, C4B, NPM1, GREM1, APP, SERPING1, HNRNPK, CSF1, LDLR, B2M, LGALS3, CTSO, HABP2, PTPRE, RELN, IL6, C3, LOXL1, CSPG4, SPARC, VCAN, APOE, MFAP2, TNFAIP6, MMP14, NID2, APOD, NPTX1, PTX3, FNDC1, IGFBP4, CLU, PRELP, SRPX2, HP, OLFML2B, COL1A2, NOTCH3, LOXL4, ECM1, ITIH2, FBLN2, LTBP1, LOXL3
